# carbonyl reductase 4 / 3-oxoacyl-[acyl-carrier protein] reductase beta subunit
KEGG ortholog K11539
Symbol: CBR4
EC: 1.1.1.-

## Reactions catalysed
* (3R)-3-Hydroxyacyl-[acyl-carrier protein] + NADP+ <=> 3-Oxoacyl-[acyl-carrier protein] + NADPH + H+ (R02767)
* (3R)-3-Hydroxybutanoyl-[acyl-carrier protein] + NADP+ <=> Acetoacetyl-[acp] + NADPH + H+ (R04533)
* (3R)-3-Hydroxydecanoyl-[acyl-carrier protein] + NADP+ <=> 3-Oxodecanoyl-[acp] + NADPH (R04534)
* (3R)-3-Hydroxyoctanoyl-[acyl-carrier protein] + NADP+ <=> 3-Oxooctanoyl-[acp] + NADPH + H+ (R04536)
* (3R)-3-Hydroxypalmitoyl-[acyl-carrier protein] + NADP+ <=> 3-Oxohexadecanoyl-[acp] + NADPH + H+ (R04543)
* (3R)-3-Hydroxytetradecanoyl-[acyl-carrier protein] + NADP+ <=> 3-Oxotetradecanoyl-[acp] + NADPH + H+ (R04566)
* (3R)-3-Hydroxyhexanoyl-[acyl-carrier protein] + NADP+ <=> 3-Oxohexanoyl-[acp] + NADPH + H+ (R04953)
* (3R)-3-Hydroxydodecanoyl-[acyl-carrier protein] + NADP+ <=> 3-Oxododecanoyl-[acp] + NADPH + H+ (R04964)

## Pathways
* Fatty acid biosynthesis (map00061)
* Metabolic pathways (map01100)
* Fatty acid metabolism (map01212)

## Modules
* Fatty acid biosynthesis in mitochondria, animals (M00873)

## Genes in model organisms
* Homo sapiens (human): CBR4
* Mus musculus (house mouse): Cbr4
* Rattus norvegicus (rat): Cbr4
* Danio rerio (zebrafish): cbr4

## References
* Endo S et al. Human carbonyl reductase 4 is a mitochondrial NADPH-dependent quinone reductase. Biochem Biophys Res Commun 377:1326-30 (2008) doi:10.1016/j.bbrc.2008.11.003
* Chen Z et al. 17beta-hydroxysteroid dehydrogenase type 8 and carbonyl reductase type 4 assemble as a ketoacyl reductase of human mitochondrial FAS. FASEB J 23:3682-91 (2009) doi:10.1096/fj.09-133587
